Ligand: RALFL19
Organism: Arabidopsis thaliana
Protein name: Protein RALF-like 19

Receptors in cell-cell communication lists:
- AT2G21480: listed by PlantPhoneDB; from literature
- AT4G39110: listed by PlantPhoneDB; from literature